MNXR120771: reaction in the MetaNetX namespace

Reaction: a phenolphthiodiolone (MNXM164485) + NADP(+) (MNXM5) = a phenolphthiodiolenone (MNXM166816) + H(+) (MNXM1) + NADPH (MNXM738702)
Mass and charge balanced.
Compounds:
- a phenolphthiodiolone (MNXM164485; metacycM:Phenolphthiodiolone), C30H51O4*2, charge 0, SMILES [*]CC(=O)[C@@H](C)CCCC[C@@H](O)C[C@H](O)CCCCCCCCCCCCC[*]C1=CC=C(O)C=C1
- NADP(+) (MNXM5; chebi:58349), C21H25N7O17P3, charge -3, SMILES NC(=O)C1=CC=C[N+]([C@@H]2O[C@H](COP(=O)([O-])OP(=O)([O-])OC[C@H]3O[C@@H](N4C=NC5=C4N=CN=C5N)[C@H](OP(=O)([O-])[O-])[C@@H]3O)[C@@H](O)[C@H]2O)=C1
- a phenolphthiodiolenone (MNXM166816; metacycM:Phenolphthiodiolenone), C30H49O4*2, charge 0, SMILES [*]CC(=O)/C(C)=C/CCC[C@@H](O)C[C@H](O)CCCCCCCCCCCCC[*]C1=CC=C(O)C=C1
- H(+) (MNXM1; mnx:PROTON), H, charge 1, SMILES [H+]
- NADPH (MNXM738702; chebi:57783), C21H26N7O17P3, charge -4, SMILES NC(=O)C1=CN([C@@H]2O[C@H](COP(=O)([O-])OP(=O)([O-])OC[C@H]3O[C@@H](N4C=NC5=C4N=CN=C5N)[C@H](OP(=O)([O-])[O-])[C@@H]3O)[C@@H](O)[C@H]2O)C=CC1
EC numbers: 1.1.1.M10

The same reaction in each source database:
- MetaCyc RXN-17242: a phenolphthiodiolone + NADP+ <= a phenolphthiodiolenone + NADPH + H+
